phosphatidylinositol 3,5-diphosphate
organism not stated, Comparative Toxicogenomics Database, MeSH C106336

Interactions in context:
- KCNQ2 protein binds to phosphatidylinositol 3,5-diphosphate (PMID 34509475)
- KCNQ3 protein binds to phosphatidylinositol 3,5-diphosphate (PMID 34509475)
